Pathway figure: 12-LO pathway in the Beta-cell
Paper: Minireview: 12-Lipoxygenase and Islet β-Cell Dysfunction in Diabetes. Sarah A. Tersey, et al. Mol Endocrinol. 2015 Jun;29(6):791-800. PMC4447641, F2

Caption: 12-LO pathway in the β-cell. The figure depicts the pathways activated by 12-LO in the islet β-cell in response to elevated glucose levels, saturated free fatty acids, or proinflammatory cytokines. Activation of 12-LO leads to the production of proinflammatory lipid intermediates (12-HPETE and 12-HETE), which subsequent trigger inflammatory pathways mediated by c-Jun N-terminal kinase (JNK), p38-MAPK, and NOX. 12-HETE also prevents the translocation of Nrf2. Collectively, these pathways lead to increased ROS, oxidative stress, ER stress, and ultimately β-cell dysfunction and death. FFAR, free fatty acid receptor; PLA, phospholipase A; PGE2, prostaglandin E2; MCP1, monocyte chemoattractant protein 1.
